Reaction: a (5Z,9Z,12Z,15Z)-octadecatetraenoyl-containing glycerolipid + 2 an oxidized b-type cytochrome + 2 H2O = (9Z,12Z,15Z)-octadecatrienoyl-containing glycerolipid + 2 a reduced b-type cytochrome + O2
Not balanced or not checked.

The same reaction in each source database:
- MetaCyc: a [glycerolipid]-alpha-linolenate + 2 a ferrocytochrome b5 + dioxygen + 2 H+ => a [glycerolipid]-coniferonate + 2 a ferricytochrome b5 + 2 H2O

Names: acyl-lipid omega-(9-4) desaturase
EC numbers: 1.14.19.12 (acyl-lipid omega-(9-4) desaturase)
Source identifiers: MetaCyc RXN-13857
MetaNetX MNXR118358
